# UDP-4-amino-4,6-dideoxy-N-acetyl-beta-L-altrosamine:2-oxoglutarate aminotransferase
KEGG reaction R09825

Equation:
UDP-4-amino-4,6-dideoxy-N-acetyl-beta-L-altrosamine + 2-Oxoglutarate <=> UDP-2-acetamido-2,6-dideoxy-beta-L-arabino-hexos-4-ulose + L-Glutamate

Compounds:
L-Glutamate (C00025, C5H9NO4)
2-Oxoglutarate (C00026, C5H6O5)
UDP-2-acetamido-2,6-dideoxy-beta-L-arabino-hexos-4-ulose (C19823, C17H25N3O16P2)
UDP-4-amino-4,6-dideoxy-N-acetyl-beta-L-altrosamine (C19961, C17H28N4O15P2)

Substrate-product pairs:
L-Glutamate / 2-Oxoglutarate (RC00006)
UDP-2-acetamido-2,6-dideoxy-beta-L-arabino-hexos-4-ulose / UDP-4-amino-4,6-dideoxy-N-acetyl-beta-L-altrosamine (RC00781)

Pathways:
Biosynthesis of various nucleotide sugars (map00541)
Metabolic pathways (map01100)
Biosynthesis of nucleotide sugars (map01250)

Modules:
CMP-Pse5Ac7Ac biosynthesis, UDP-GlcNAc => CMP-Pse5Ac7Ac (M01007)

Enzymes:
UDP-4-amino-4,6-dideoxy-N-acetyl-beta-L-altrosamine transaminase (EC 2.6.1.92)

Orthologs:
UDP-4-amino-4,6-dideoxy-L-N-acetyl-beta-L-altrosamine transaminase (pseC, K15895)

Cross-references:
RHEA: 31770
